EC 2.3.1.30: serine O-acetyltransferase (BRENDA) (part 1 of 6)
Reaction: acetyl-CoA + L-serine = CoA + O-acetyl-L-serine
Class: Transferases > Acyltransferases > Transferring groups other than aminoacyl groups
Synonyms: acetyltransferase, serine, AtOASS, AtSAT, AtSAT1, AtSerat 2;1, BvSAT, CysE, cytosolic serine acetyltransferase, DcsE, EhSAT1, EhSAT2, EhSAT3, GmSerat2,1, HISAT, L-serine acetyltransferase, L-serine O-acetyltransferase, L-serineO-acetyltransferase, More, plastidic serine acetyltransferase, SAT, SAT isoform 1, SAT-1, SAT1, SAT2, SAT3, SATase, SERAT, Serat1,1, SERAT1.1, Serat2,1, Serat2,2, SERAT2.1, Serat3,1, Serat3,2, serine acetlytransferase, serine acetyltransferase, serine acetyltransferase 2,1, serine O-acetyltransferase, serine O-acetyltransferase 1, serine transacetylase
BRENDA pathways: cysteine metabolism
KEGG pathways: Biosynthesis of secondary metabolites; Cysteine and methionine metabolism; Microbial metabolism in diverse environments; Sulfur metabolism
MetaCyc pathways: 2-oxobutanoate degradation II; D-cycloserine biosynthesis; L-cysteine biosynthesis I; L-cysteine biosynthesis VI (reverse transsulfuration); L-cysteine biosynthesis VII (from S-sulfo-L-cysteine); N-3-oxalyl-L-2,3-diaminopropanoate biosynthesis; seleno-amino acid biosynthesis (plants)

Protein:
- Paracoccus denitrificans, Paracoccus denitrificans 8944, Salmonella enterica subsp. enterica serovar Typhimurium, Phaseolus vulgaris, Brassica rapa subsp. chinensis, Escherichia coli, Spinacia oleracea, Salmonella enterica subsp. enterica serovar Typhimurium Cys- DW 18.1, Arabidopsis thaliana, Citrullus lanatus subsp. vulgaris, Solanum tuberosum, Trypanosoma cruzi, Haemophilus influenzae, Saccharomyces cerevisiae, Allium cepa, Pisum sativum, Corynebacterium glutamicum, Ipomoea aquatica, Leishmania major [Burnell 1977, Kredich 1966, Smith 1972, Nakamura 1988, Kredich 1971, Ruffet 1994, Leu 1994, Droux 1998, Inoue 1999, Takagi 1999, Harms 2000, Noji 2001, Nozaki 2001, Noji 2002, Mino 2000, Johnson 2004, Hindson 2003b, Takagi 2003, McManus 2005, Droux 2003, Huang 2005, Johnson 2005, Zhao 2006, Kumaran 2007, Haitani 2006]
- further papers [Meerak 2006, Francois 2006, Campanini 2005, Moontongchoon 2008, Watanabe 2008, Haas 2008, Marciano 2010]
- 3 isozymes specific for subcellular compartment; Pisum sativum [Ruffet 1995]
- 3 isozymes specific for subcellular compartment: SAT-c, SAT-m, SAT-p; Arabidopsis thaliana [Noji 1998, Noji 2002]
- B; Escherichia coli, Escherichia coli B / ATCC 11303 [Kredich 1966, Wigley 1990]
- Chinese chive; Allium tuberosum [Noji 2002]
- CysE gene; Escherichia coli, Escherichia coli C600 [Wirtz 2003, Hindson 2003a]
- EC1801, gene CysE; Escherichia coli [Wirtz 2001]
- MRSA strain; Staphylococcus aureus, Staphylococcus aureus ATCC 33591 [Chen 2019]
- cv. Dita; Beta vulgaris [Mulet 2004]
- cytosolic isoenzyme; Glycine max [Chronis 2004]
- isoform Serat3,1; isoform Serat3,2; Arabidopsis thaliana [Kawashima 2005]
- kidney bean; Phaseolus vulgaris [Smith 1971]
- mouse cell line; Mus musculus [Agarwal 2008]
- physical association of serine acetyltransferase with about 5% of the total cellular O-acetylserine sulfhydrylase to form a multienzyme complex given the trivial name cysteine synthethase; Salmonella enterica subsp. enterica serovar Typhimurium [Baecker 1980]
- red alga; chloroplast isoform, constitutive gene cmSAT; Cyanidioschyzon merolae [Toda 1998]
- watermelon; Citrullus lanatus subsp. vulgaris [Saito 1995]
- A0A0C5DAX6, A0A0C5DES6, B0LLV2 (cv. Touriga Nacional, isozyme VvSERAT1-1; A0A0C5DAX6: isozyme VvSERAT2-2; cv. Touriga Nacional, isozyme VvSERAT2-2; A0A0C5DES6: isozyme VvSERAT3-1; cv. Touriga Nacional, isozyme VvSERAT3-1; B0LLV2: cv. Touriga Nacional, isozyme VvSERAT2-1); Vitis vinifera [Tavares 2015]
- A0A3L6DLJ7; Zea mays [Xiang 2018]
- C4IRW0 (gene CysE); Brucella abortus, Brucella abortus 2308 A [Kumar 2014]
- CL6EHI_153430 (Q401L4), SAT 2 (Q401L5) (CL6EHI_153430 (Q401L4): isozyme SAT3; SAT 2 (Q401L5): isozyme SAT2); Entamoeba histolytica [Kumar 2013]
- CL6EHI_153430 (Q401L4), SAT 2 (Q401L5) (trophozoites of the clonal strain HM1: IMSS cl 6; CL6EHI_153430 (Q401L4): trophozoites of the clonal strain HM1: IMSS cl 6; SAT 2 (Q401L5): trophozoites of the clonal strain HM1: IMSS cl 6); Entamoeba histolytica [Hussain 2009]
- cysA (O13389) (allelic gene cysA1 and cysA103); Aspergillus nidulans [Grynberg 2000]
- cysE (A0A0H2UNY1); Streptococcus pneumoniae, Streptococcus pneumoniae ATCC BAA-334 [Verma 2019b]
- cysE (A0R4T4) (gene cysE or MSMEG_5947); Mycolicibacterium smegmatis, Mycolicibacterium smegmatis ATCC 700084 [Qiu 2014]
- cysE (P0A9D4); Escherichia coli, Escherichia coli DH5-alpha [Murillo 1996, Pye 2004, Kai 2006, Agarwal 2008]
- cysE (P29847) (gene CysE); Salmonella enterica subsp. enterica serovar Typhimurium [Wirtz 2001]
- cysE (P43886); Haemophilus influenzae [Guan 2008]
- cysE (P95231); Mycobacterium tuberculosis, Mycobacterium tuberculosis ATCC 25618, Mycobacterium tuberculosis H37Rv [Qiu 2017]
- cysE (P95231) (gene Rv2335 or cysE); Mycobacterium tuberculosis, Mycobacterium tuberculosis H37Rv [Qiu 2013]
- cysE (Q0ZB96); Klebsiella pneumoniae [Verma 2019a]
- dcsE (D2Z028) (gene dcsE; gene dcsE); Streptomyces lavendulae, Streptomyces lavendulae ATCC 11924 [Oda 2013]
- FGRAMPH1_01T00507 (I1R9N5) (gene FGSG_00186); Fusarium graminearum, Fusarium graminearum PH-1 [Fu 2014]
- LSEI_0479 (Q03BU2) (gene cysE or LSEI 0479); Lacticaseibacillus casei, Lacticaseibacillus casei ATCC 334 [Bogicevic 2016]
- Q6IWF8, Q6IWF9, Q6IWG0; Noccaea goesingensis [Freeman 2005]
- Q9U8X2; Entamoeba histolytica [Kumar 2011]
- Q9U8X2 (trophozoite); Entamoeba histolytica, Entamoeba histolytica HMM1:IMSS [Agarwal 2008]
- SAT1 (Q42588); Arabidopsis thaliana [Tabe 2010, Xiang 2018]
- SAT1 (Q5MYA1); Glycine max [Yi 2013]
- SAT1 (Q5MYA1) (fragment); Glycine max [Liu 2006]
- sat1 (Q6F4D7); Thermus thermophilus HB8 [Kobayashi 2004]
- SAT3 (Q39218), SAT1 (Q42588) (SAT3 (Q39218): gene SAT1-6, mitochondrial isozyme; SAT1 (Q42588): gene SAT1; SAT1 (Q42588): gene SAT5); Arabidopsis thaliana [Murillo 1996]
- SAT3 (Q39218), SAT5 (Q42538), SAT1 (Q42588); Arabidopsis thaliana [Wirtz 2003]
- SAT3 (Q39218), SAT5 (Q42538), SAT1 (Q42588) (SAT3 (Q39218): gene SAT1-6, mitochondrial isozyme; SAT3 (Q39218): gene SAT-1, isoform A; SAT5 (Q42538): gene SAT52, isoform C; SAT1 (Q42588): gene SAT5, isoform B); Arabidopsis thaliana [Wirtz 2001]
- SAT3 (Q39218), SAT5 (Q42538), SAT1 (Q42588), SAT2 (Q8S895), SAT4 (Q8W2B8); Arabidopsis thaliana [Noji 2006]
- SAT5 (Q42538), SAT1 (Q42588) (SAT5 (Q42538): At5g56760, SERAT1.1; T-DNA insertion mutants for cytosolic serine acetyltransferase (csat) and plastidic serine acetyltransferase (psat), double mutants of both isoforms (dmsat), and Columbia-0 wild-type; SAT1 (Q42588): At1g55920 SERAT2.1; T-DNA insertion mutants for cytosolic serine acetyltransferase (csat) and plastidic serine acetyltransferase (psat), double mutants of both isoforms (dmsat), and Columbia-0 wild-type); Arabidopsis thaliana [Krueger 2009]
- sat7 (Q8H0P5), sat4 (Q8H0P6), sat1 (Q8H0P7) (cv. SNN; sat7 (Q8H0P5): gene SAT7; sat4 (Q8H0P6): gene SAT4; sat1 (Q8H0P7): gene SAT1); Nicotiana tabacum [Wirtz 2003]

Reaction and mechanism:
- acetyl-CoA + L-serine = CoA + O-acetyl-L-serine (a C-terminal hexapeptide-repeat domain is common for Arabidopsis thaliana isoforms and several other enzyme DNA sequences, it has a catalytic bifunctionality as serine acetyltransferase and in interaction with O-acetylserine (thiol) lyase and is involved in cysteine biosynthesis regulation, computational modeling); Arabidopsis thaliana [Wirtz 2001]
- acetyl-CoA + L-serine = CoA + O-acetyl-L-serine (binding motif for O-acetylserine (thiol) lyase is located within 10 amino acid residues at the C-terminal end); Escherichia coli [Mino 2000]
- acetyl-CoA + L-serine = CoA + O-acetyl-L-serine (ordered kinetic mechanism with acetyl CoA bound prior to L-serine and O-acetyl-L-serine released prior to CoA. The rate-limiting step along the reaction pathway is the nucleophilic attack of the serine hydroxyl on the thioester of acetyl CoA. Product release contributes to rate-limitation at saturating concentrations of reactants. The reaction is catalyzed by an active site general base with a pK of 7, which accepts a proton from the serine hydroxyl as a tetrahedral intermediate is formed between the reactants, and donates it to the thiol of CoA as the intermediate collapses to give products); Haemophilus influenzae [Johnson 2005]
- acetyl-CoA + L-serine = CoA + O-acetyl-L-serine (ping pong bi bi mechanism); Salmonella enterica subsp. enterica serovar Typhimurium [Leu 1994]
- acetyl-CoA + L-serine = CoA + O-acetyl-L-serine (steady-state random-order mechanism); Escherichia coli [Hindson 2003a]
- acetyl-CoA + L-serine = CoA + O-acetyl-L-serine (there is no conformational difference in the enzyme between the apo and the substrate-bound states, indicating lock and key binding and the absence of an induced fit mechanism); Brucella abortus [Kumar 2014]

Natural substrates and products:
- Saccharomyces cerevisiae has detectable activity of L-serine O-acetyltransferase, but synthesizes L-cysteine exclusively via cystathionine by cystathionine beta-synthase and cystathionine gamma-lyase. The enzyme cannot support L-cysteine biosynthesis in vivo either because of very low activity or localization; Saccharomyces cerevisiae [Takagi 2003]
- cysteine synthase is a bienzyme complex build of serine acetyltransferase and O-acetylserine (thiol) lyase, no channeling of substrate within the complex; Arabidopsis thaliana [Droux 1998]
- enzyme performs L-serine acetylation, but has evolutionary evolved from serine O-acetyltransferase, high DNA sequence homology with the latter; Aspergillus nidulans [Grynberg 2000]
- multienzyme complex is formed between serine acetyltransferase and cysteine synthase possibly leading to metabolic channeling; Citrullus lanatus subsp. vulgaris [Saito 1995]
- acetyl-CoA + L-Ser -> CoA + O-acetyl-L-Ser (key enzyme in L-cysteine biosynthesis); Thermus thermophilus HB8 [Kobayashi 2004]
- acetyl-CoA + L-serine -> CoA + O-acetyl-L-serine; Arabidopsis thaliana, Pisum sativum, Cyanidioschyzon merolae, Citrullus lanatus subsp. vulgaris, Escherichia coli, Solanum tuberosum, Salmonella enterica subsp. enterica serovar Typhimurium, Nicotiana tabacum, Escherichia coli C600, Brucella abortus, Brucella abortus 2308 A, Lacticaseibacillus casei, Lacticaseibacillus casei ATCC 334, Vitis vinifera, Mycobacterium tuberculosis, Mycobacterium tuberculosis H37Rv, Streptomyces lavendulae, Streptomyces lavendulae ATCC 11924, Mycolicibacterium smegmatis, Mycolicibacterium smegmatis ATCC 700084, Glycine max, Entamoeba histolytica, Fusarium graminearum, Fusarium graminearum PH-1, Klebsiella pneumoniae, Staphylococcus aureus, Staphylococcus aureus ATCC 33591, Mycobacterium tuberculosis ATCC 25618, Zea mays, Streptococcus pneumoniae, Streptococcus pneumoniae ATCC BAA-334 [Murillo 1996, Ruffet 1995, Toda 1998, Inoue 1999, Takagi 1999, Harms 2000, Wirtz 2001, Wirtz 2003, Mino 2000, Kumar 2014, Bogicevic 2016, Tavares 2015, Qiu 2013, Oda 2013, Qiu 2014, Yi 2013, Kumar 2013, Fu 2014, Verma 2019a, Chen 2019, Qiu 2017, Xiang 2018, Verma 2019b]
- acetyl-CoA + L-serine -> CoA + O-acetyl-L-serine (cysteine biosynthesis in plants is partly regulated by the physical association of O-acetylserine sulfhydrylase and serine acetyltransferase. Thermodynamics of the interaction is analyzed); Arabidopsis thaliana [Kumaran 2007]
- acetyl-CoA + L-serine -> CoA + O-acetyl-L-serine (each serine acetyltransferase isoform seems to have its specific role for cysteine biosynthesis); Arabidopsis thaliana [Noji 2006]
- acetyl-CoA + L-serine -> CoA + O-acetyl-L-serine (enzyme activity is sensitive to feedback inhibition by L-cysteine. Enzyme synthesis is repressed by L-methionine. Corynebacterium glutamicum synthesizes L-cysteine from L-serine via O-acetyl-L-serine through the pathway involving L-serineO-acetyltransferase and O-acetyl-L-serine sulfhydrylase. The enzyme is regulated at both the transcriptional and posttranslational level); Corynebacterium glutamicum [Haitani 2006]
- acetyl-CoA + L-serine -> CoA + O-acetyl-L-serine (enzyme catalyzes the committed step in the de novo synthesis of L-cysteine. Serine acetyltransferase is regulated by feedback inhibition by the end product L-cysteine, which acts by binding to the serine site in the active site and inducing a conformational change that prevents reactant binding); Haemophilus influenzae [Johnson 2005]
- acetyl-CoA + L-serine -> CoA + O-acetyl-L-serine (enzyme is involved in cysteine biosynthesis. Increase in cysteine production confers enhanced resistance against osmotic stress in the osmosensitive yeast strain. Cysteine biosynthesis is a limiting factor in osmotic stress tolerance in yeast); Beta vulgaris [Mulet 2004]
- acetyl-CoA + L-serine -> CoA + O-acetyl-L-serine (first step of L-cysteine synthesis); Escherichia coli [Kai 2006]
- acetyl-CoA + L-serine -> CoA + O-acetyl-L-serine (key role in the sulfur assimilatory pathway); Trypanosoma cruzi [Nozaki 2001]
- acetyl-CoA + L-serine -> CoA + O-acetyl-L-serine (rate-limiting step of cysteine biosynthesis); Arabidopsis thaliana [Wirtz 2001]
- acetyl-CoA + L-serine -> CoA + O-acetyl-L-serine (regulatory role in cysteine biosynthesis); Arabidopsis thaliana, Spinacia oleracea [Murillo 1996, Noji 1998, Noji 2001]
- acetyl-CoA + L-serine -> CoA + O-acetyl-L-serine (simultaneous expression of serine acetyltransferase and cysteine synthase results in enhanced sulfate uptake and increased biomass in Ipomaea aquatica); Arabidopsis thaliana [Meerak 2006]
- acetyl-CoA + L-serine -> CoA + O-acetyl-L-serine (the complex array of compartment-specific SATase isoforms with distinct enzymatic properties and expression patterns ensures the provision of Cys in response to revelopmental and environmental changes); Arabidopsis thaliana [Kawashima 2005]
- acetyl-CoA + L-serine <=> CoA + O-acetyl-L-serine; Salmonella enterica subsp. enterica serovar Typhimurium, Salmonella enterica subsp. enterica serovar Typhimurium Cys- DW 18.1 [Leu 1994]
- acetyl-CoA + L-serine => CoA + O-acetyl-L-serine; Aspergillus nidulans [Grynberg 2000]
- acetyl-CoA + L-serine => CoA + O-acetyl-L-serine (enzyme in metabolic pathway of sulfur from sulfide to methionine); Paracoccus denitrificans [Burnell 1977]
- acetyl-CoA + L-serine => CoA + O-acetyl-L-serine (first enzyme in L-cysteine synthesis pathway); Salmonella enterica subsp. enterica serovar Typhimurium, Escherichia coli, Escherichia coli B / ATCC 11303, Phaseolus vulgaris, Spinacia oleracea [Kredich 1966, Smith 1972, Kredich 1971, Ruffet 1994]
- acetyl-CoA + L-serine => CoA + O-acetyl-L-serine (key role in the sulfur assimilatory pathway); Spinacia oleracea, Arabidopsis thaliana, Citrullus lanatus subsp. vulgaris, Allium tuberosum [Noji 2002]
- acetyl-CoA + L-serine => CoA + O-acetyl-L-serine (regulatory role in cysteine biosynthesis); Citrullus lanatus subsp. vulgaris, Arabidopsis thaliana [Saito 1995, Droux 1998]
- L-serine + acetyl-CoA -> O-acetyl serine + CoA (product: subsequently, cysteine synthase forms L-cysteine from O-acetyl serine); Entamoeba histolytica [Hussain 2009]
- L-serine + acetyl-CoA -> O-acetyl-L-serine + CoA; Mus musculus, Escherichia coli, Entamoeba histolytica, Escherichia coli DH5-alpha, Entamoeba histolytica HMM1:IMSS, Arabidopsis thaliana [Agarwal 2008, Tabe 2010]
- L-serine + acetyl-CoA -> O-acetylserine + CoA (no major contribution to total cysteine biosynthesis); Arabidopsis thaliana [Krueger 2009]

References:
[Burnell 1977] Burnell, J.N.; Whatley, F.R. Sulphur metabolism in Paracoccus denitrificans. Purification, properties and regulation of serine transacetylase, O-acetylserine sulphydrylase and beta-cystathionase (1977), Biochim. Biophys. Acta, 481, 246-265.
[Kredich 1966] Kredich, N.M.; Tomkins, G.M. The enzymic synthesis of L-cysteine in Escherichia coli and Salmonella typhimurium (1966), J. Biol. Chem., 241, 4955-4965.
[Smith 1971] Smith, I.K.; Thompson, J.F. Purification and characterization of L-serine transacetylase and O-acetyl-L-serine sulfhydrylase from kidney bean seedlings (Phaseolus vulgaris) (1971), Biochim. Biophys. Acta, 227, 288-295.
[Smith 1972] Smith, I.K. Studies of L-cysteine biosynthetic enzymes in Phaseolus vulgaris L. (1972), Plant Physiol., 50, 477-479.
[Nakamura 1988] Nakamura, K.; Hayama, A.; Masada, M.; Fukushima, K.; Tamura, G. Purification and some properties of plant serine acetyltransferase (1988), Plant Cell Physiol., 29, 689-693.
[Kredich 1971] Kredich, N.M.; Becker, M.A. Cysteine biosynthesis: serine transacetylase and O-acetylserine sulfhydrylase (Salmonella typhimurium) (1971), Methods Enzymol., 17, 459-470.
[Wigley 1990] Wigley, D.B.; Derrick, J.P.; Shaw, W.V. The serine acetyltransferase from Escherichia coli. Over-expression, purification and preliminary crystallographic analysis (1990), FEBS Lett., 277, 267-271.
[Baecker 1980] Baecker, P.A.; Wedding, R.T. Purification of serine acetyltransferase, a component of a multienzyme complex, by immunoadsorption and selective dissociation of the complex (1980), Anal. Biochem., 102, 16-21.
[Ruffet 1994] Ruffet, M.L.; Droux, M.; Douce, R. Purification and kinetic properties of serine acetyltransferase free of O-acetylserine(thiol)lyase from spinach chloroplasts (1994), Plant Physiol., 104, 597-604.
[Leu 1994] Leu, L.S.; Cook, P.F. Kinetic mechanism of serine transacetylase from Salmonella typhimurium (1994), Biochemistry, 33, 2667-2671.
[Saito 1995] Saito, K.; Yokoyama, H.; Noji, M.; Murakoshi, I. Molecular cloning and characterization of a plant serine acetyltransferase playing a regulatory role in cysteine biosynthesis from watermelon (1995), J. Biol. Chem., 270, 16321-16326.
[Murillo 1996] Murillo, M.; Fogilia, R.; Diller, A.; Lee, S.; Leustek, T. Serine acetyltransferase from Arabidopsis thaliana can functionally complement the cysteine requirement of a cysE mutant strain of Escherichia coli (1996), Cell. Mol. Biol. Res., 41, 425-433.
[Ruffet 1995] Ruffet, M.L.; Lebrun, M.; Droux, M.; Douce, R. Subcellular distribution of serine acetyltransferase from Pisum sativum and characterization of an Arabidopsis thaliana putative cytosolic isoform (1995), Eur. J. Biochem., 227, 500-509.
[Noji 1998] Noji, M.; Inoue, K.; Kimura, N.; Gouda, A.; Saito, K. Isoform-dependent differences in feedback regulation and subcellular localization of serine acetyltransferase involved in cysteine biosynthesis from Arabidopsis thaliana (1998), J. Biol. Chem., 273, 32739-32745.
[Droux 1998] Droux, M.; Ruffet, M.L.; Douce, R.; Job, D. Interactions between serine acetyltransferase and O-acetylserine (thiol) lyase in higher plants. Structural and kinetic properties of the free and bound enzymes (1998), Eur. J. Biochem., 255, 235-245.
[Toda 1998] Toda, K.; Takano, H.; Miyagishima, S.y.; Kuroiwa, H.; Kuroiwa, T. Characterization of a chloroplast isoform of serine acetyltransferase from the thermo-acidiphilic red alga Cyanidioschyzon merolae (1998), Biochim. Biophys. Acta, 1403, 72-84.
[Inoue 1999] Inoue, K.; Noji, M.; Saito, K. Determination of the sites required for the allosteric inhibition of serine acetyltransferase by L-cysteine in plants (1999), Eur. J. Biochem., 266, 220-227.
[Grynberg 2000] Grynberg, M.; Topczewski, J.; Godzik, A.; Paszewski, A. The Aspergillus nidulans cysA gene encodes a novel type of serine O-acetyltransferase which is homologous to homoserine O-acetyltransferases (2000), Microbiology, 146, 2695-2703.
[Takagi 1999] Takagi, H.; Kobayashi, C.; Kobayashi, S.I.; Nakamori, S. PCR random mutagenesis into Escherichia coli serine acetyltransferase: isolation of the mutant enzymes that cause overproduction of L-cysteine and L-cystine due to the desensitization to feedback inhibition (1999), FEBS Lett., 452, 323-327.
[Harms 2000] Harms, K.; Von Ballmoos, P.; Brunold, C.; Hofgen, R.; Hesse, H. Expression of a bacterial serine acetyltransferase in transgenic potato plants leads to increased levels of cysteine and glutathione (2000), Plant J., 22, 335-343.
[Noji 2001] Noji, M.; Takagi, Y.; Kimura, N.; Inoue, K.; Saito, M.; Horikoshi, M.; Saito, F.; Takahashi, H.; Saito, K. Serine acetyltransferase involved in cysteine biosynthesis from spinach: molecular cloning, characterization and expression analysis of cDNA encoding a plastidic isoform (2001), Plant Cell Physiol., 42, 627-634.
[Nozaki 2001] Nozaki, T.; Shigeta, Y.; Saito-Nakano, Y.; Imada, M.; Kruger, W.D. Characterization of transsulfuration and cysteine biosynthetic pathways in the protozoan hemoflagellate, Trypanosoma cruzi. Isolation and molecular characterization of cystathionine b-synthase and serine acetyltransferase from Trypanosoma (2001), J. Biol. Chem., 276, 6516-6523.
[Wirtz 2001] Wirtz, M.; Berkowitz, O.; Droux, M.; Hell, R. The cysteine synthase complex from plants: mitochondrial serine acetyltransferase from Arabidopsis thaliana carries a bifunctional domain for catalysis and protein-protein interaction (2001), Eur. J. Biochem., 268, 686-693.
[Noji 2002] Noji, M.; Saito, K. Molecular and biochemical analysis of serine acetyltransferase and cysteine synthase towards sulfur metabolic engineering in plants (2002), Amino Acids, 22, 231-243.
[Wirtz 2003] Wirtz, M.; Hell, R. Production of cysteine for bacterial and plant biotechnology: Application of cysteine feedback-insensitive isoforms of serine acetyltransferase (2003), Amino Acids, 24, 195-203.
[Mino 2000] Mino, K.; Hiraoka, K.; Imamura, K.; Sakiyama, T.; Eisaki, N.; Matsuyama, A.; Nakanishi, K. Characteristics of serine acetyltransferase from Escherichia coli deleting different lengths of amino acid residues from the C-terminus (2000), Biosci. Biotechnol. Biochem., 64, 1874-1880.
[Hindson 2003a] Hindson, V.J.; Shaw, W.V. Random-order ternary complex reaction mechanism of serine acetyltransferase from Escherichia coli (2003), Biochemistry, 42, 3113-3119.
[Johnson 2004] Johnson, C.M.; Huang, B.; Roderick, S.L.; Cook, P.F. Kinetic mechanism of the serine acetyltransferase from Haemophilus influenzae (2004), Arch. Biochem. Biophys., 429, 115-122.
[Hindson 2003b] Hindson, V.J. Serine acetyltransferase of Escherichia coli: substrate specificity and feedback control by cysteine (2003), Biochem. J., 375, 745-752.
[Takagi 2003] Takagi, H.; Yoshioka, K.; Awano, N.; Nakamori, S.; Ono, B. Role of Saccharomyces cerevisiae serine O-acetyltransferase in cysteine biosynthesis (2003), FEMS Microbiol. Lett., 218, 291-297.
[Kobayashi 2004] Kobayashi, S.; Masui, R.; Yokoyama, S.; Kuramitsu, S.; Takagi, H. A novel metal-activated L-serine O-acetyltransferase from Thermus thermophilus HB8 (2004), J. Biochem., 136, 629-634.
[Pye 2004] Pye, V.E.; Tingey, A.P.; Robson, R.L.; Moody, P.C. The structure and mechanism of serine acetyltransferase from Escherichia coli (2004), J. Biol. Chem., 279, 40729-40736.
[McManus 2005] McManus, M.T.; Leung, S.; Lambert, A.; Scott, R.W.; Pither-Joyce, M.; Chen, B.; McCallum, J. Molecular and biochemical characterisation of a serine acetyltransferase of onion, Allium cepa (L.) (2005), Phytochemistry, 66, 1407-1416.
[Kawashima 2005] Kawashima, C.G.; Berkowitz, O.; Hell, R.; Noji, M.; Saito, K. Characterization and expression analysis of a serine acetyltransferase gene family involved in a key step of the sulfur assimilation pathway in Arabidopsis (2005), Plant Physiol., 137, 220-230.
[Droux 2003] Droux, M. Plant serine acetyltransferase: new insights for regulation of sulphur metabolism in plant cells (2003), Plant Physiol. Biochem., 41, 619-627.
[Chronis 2004] Chronis, D.; Krishnan, H.B. Sulfur assimilation in soybean (Glycine max [L.] Merr.): molecular cloning and characterization of a cytosolic isoform of serine acetyltransferase (2004), Planta, 218, 417-426.
[Mulet 2004] Mulet, J.M.; Alemany, B.; Ros, R.; Calvete, J.J.; Serrano, R. Expression of a plant serine O-acetyltransferase in Saccharomyces cerevisiae confers osmotic tolerance and creates an alternative pathway for cysteine biosynthesis (2004), Yeast, 21, 303-312.
[Huang 2005] Huang, B.; Vetting, M.W.; Roderick, S.L. The active site of O-acetylserine sulfhydrylase is the anchor point for bienzyme complex formation with serine acetyltransferase (2005), J. Bacteriol., 187, 3201-3205.
[Noji 2006] Noji, M.; Goulart Kawashima, C.; Obayashi, T.; Saito, K. In silico assessment of gene function involved in cysteine biosynthesis in Arabidopsis: expression analysis of multiple isoforms of serine acetyltransferase (2006), Amino Acids, 30, 163-171.
[Freeman 2005] Freeman, J.L.; Persans, M.W.; Nieman, K.; Salt, D.E. Nickel and cobalt resistance engineered in Escherichia coli by overexpression of serine acetyltransferase from the nickel hyperaccumulator plant Thlaspi goesingense (2005), Appl. Environ. Microbiol., 71, 8627-8633.
[Johnson 2005] Johnson, C.M.; Roderick, S.L.; Cook, P.F. The serine acetyltransferase reaction: acetyl transfer from an acylpantothenyl donor to an alcohol (2005), Arch. Biochem. Biophys., 433, 85-95.
[Zhao 2006] Zhao, C.; Moriga, Y.; Feng, B.; Kumada, Y.; Imanaka, H.; Imamura, K.; Nakanishi, K. On the interaction site of serine acetyltransferase in the cysteine synthase complex from Escherichia coli (2006), Biochem. Biophys. Res. Commun., 341, 911-916.
[Kumaran 2007] Kumaran, S.; Jez, J.M. Thermodynamics of the interaction between O-acetylserine sulfhydrylase and the C-terminus of serine acetyltransferase (2007), Biochemistry, 46, 5586-5594.
[Haitani 2006] Haitani, Y.; Awano, N.; Yamazaki, M.; Wada, M.; Nakamori, S.; Takagi, H. Functional analysis of L-serine O-acetyltransferase from Corynebacterium glutamicum (2006), FEMS Microbiol. Lett., 255, 156-163.
[Liu 2006] Liu, F.; Yoo, B.C.; Lee, J.Y.; Pan, W.; Harmon, A.C. Calcium-regulated phosphorylation of soybean serine acetyltransferase in response to oxidative stress (2006), J. Biol. Chem., 281, 27405-27415.
[Meerak 2006] Meerak, J.; Akaracharanya, A.; Leepipatpiboon, N.; Chadchawan, S.; Kaothien-Nakayama, P.; Shinmyo, A.; Sano, H. Simultaneous expression of serine acetyltransferase and cysteine synthase results in enhanced sulfate uptake and increased biomass in Ipomaea aquatica (2006), Plant Biotechnol., 23, 185-189.
[Francois 2006] Francois, J.A.; Kumaran, S.; Jez, J.M. Structural basis for interaction of O-acetylserine sulfhydrylase and serine acetyltransferase in the Arabidopsis cysteine synthase complex (2006), Plant Cell, 18, 3647-3655.
[Kai 2006] Kai, Y.; Kashiwagi, T.; Ishikawa, K.; Ziyatdinov, M.K.; Redkina, E.I.; Kiriukhin, M.Y.; Gusyatiner, M.M.; Kobayashi, S.; Takagi, H.; Suzuki, E. Engineering of Escherichia coli L-serine O-acetyltransferase on the basis of crystal structure: desensitization to feedback inhibition by L-cysteine (2006), Protein Eng. Des. Sel., 19, 163-167.
[Campanini 2005] Campanini, B.; Speroni, F.; Salsi, E.; Cook, P.F.; Roderick, S.L.; Huang, B.; Bettati, S.; Mozzarelli, A. Interaction of serine acetyltransferase with O-acetylserine sulfhydrylase active site: evidence from fluorescence spectroscopy (2005), Protein Sci., 14, 2115-2124.
[Guan 2008] Guan, R.; Roderick, S.L.; Huang, B.; Cook, P.F. Roles of histidines 154 and 189 and aspartate 139 in the active site of serine acetyltransferase from Haemophilus influenzae (2008), Biochemistry, 47, 6322-6328.
[Moontongchoon 2008] Moontongchoon, P.; Chadchawan, S.; Leepipatpiboon, N.; Akaracharanya, A.; Shinmyo, A.; Sano, H. Cadmium-tolerance of transgenic Ipomoea aquatica expressing serine acetyltransferase and cysteine synthase (2008), Plant Biotechnol., 25, 201-203.
[Watanabe 2008] Watanabe, M.; Mochida, K.; Kato, T.; Tabata, S.; Yoshimoto, N.; Noji, M.; Saito, K. Comparative Genomics and Reverse Genetics Analysis Reveal Indispensable Functions of the Serine Acetyltransferase Gene Family in Arabidopsis (2008), Plant Cell, 20, 2484-2496.
[Haas 2008] Haas, F.H.; Heeg, C.; Queiroz, R.; Bauer, A.; Wirtz, M.; Hell, R. Mitochondrial serine acetyltransferase functions as pacemaker of cysteine synthesis in plant cells (2008), Plant Physiol., 148, 1055-1067.
[Agarwal 2008] Agarwal, S.; Jain, R.; Bhattacharya, A.; Azam, A. Inhibitors of Escherichia coli serine acetyltransferase block proliferation of Entamoeba histolytica trophozoites (2008), Int. J. Parasitol., 38, 137-141.
[Tabe 2010] Tabe, L.; Wirtz, M.; Molvig, L.; Droux, M.; Hell, R. Overexpression of serine acetlytransferase produced large increases in O-acetylserine and free cysteine in developing seeds of a grain legume (2010), J. Exp. Bot., 61, 721-733.
[Hussain 2009] Hussain, S.; Ali, V.; Jeelani, G.; Nozaki, T. Isoform-dependent feedback regulation of serine O-acetyltransferase isoenzymes involved in L-cysteine biosynthesis of Entamoeba histolytica (2009), Mol. Biochem. Parasitol., 163, 39-47.
[Krueger 2009] Krueger, S.; Niehl, A.; Lopez Martin, M.C.; Steinhauser, D.; Donath, A.; Hildebrandt, T.; Romero, L.C.; Hoefgen, R.; Gotor, C.; Hesse, H. Analysis of cytosolic and plastidic serine acetyltransferase mutants and subcellular metabolite distributions suggests interplay of the cellular compartments for cysteine biosynthesis in Arabidopsis (2009), Plant Cell Environ., 32, 349-367.
[Kumar 2011] Kumar, S.; Raj, I.; Nagpal, I.; Subbarao, N.; Gourinath, S. Structural and biochemical studies of serine acetyltransferase reveal why the parasite Entamoeba histolytica cannot form a cysteine synthase complex (2011), J. Biol. Chem., 286, 12533-12541.
[Marciano 2010] Marciano, D.; Santana, M.; Mantilla, B.S.; Silber, A.M.; Marino-Buslje, C.; Nowicki, C. Biochemical characterization of serine acetyltransferase and cysteine desulfhydrase from Leishmania major (2010), Mol. Biochem. Parasitol., 173, 170-174.
[Kumar 2014] Kumar, S.; Kumar, N.; Alam, N.; Gourinath, S. Crystal structure of serine acetyl transferase from Brucella abortus and its complex with coenzyme A (2014), Biochim. Biophys. Acta, 1844, 1741-1748.
[Bogicevic 2016] Bogicevic, B.; Berthoud, H.; Portmann, R.; Bavan, T.; Meile, L.; Irmler, S. Cysteine biosynthesis in Lactobacillus casei: identification and characterization of a serine acetyltransferase (2016), FEMS Microbiol. Lett., 363, fnw012.
[Tavares 2015] Tavares, S.; Wirtz, M.; Beier, M.P.; Bogs, J.; Hell, R.; Amancio, S. Characterization of the serine acetyltransferase gene family of Vitis vinifera uncovers differences in regulation of OAS synthesis in woody plants (2015), Front. Plant Sci., 6, 74.
[Qiu 2013] Qiu, J.; Wang, D.; Ma, Y.; Jiang, T.; Xin, Y. Identification and characterization of serine acetyltransferase encoded by the Mycobacterium tuberculosis Rv2335 gene (2013), Int. J. Mol. Med., 31, 1229-1233.
[Oda 2013] Oda, K.; Matoba, Y.; Kumagai, T.; Noda, M.; Sugiyama, M. Crystallographic study to determine the substrate specificity of an L-serine-acetylating enzyme found in the D-cycloserine biosynthetic pathway (2013), J. Bacteriol., 195, 1741-1749.
[Qiu 2014] Qiu, J.; Ma, Y.; Owusu, L.; Jiang, T.; Xin, Y. Functional analysis of serine acetyltransferase from Mycobacterium smegmatis (2014), J. Basic Microbiol., 54, 670-677.
[Yi 2013] Yi, H.; Dey, S.; Kumaran, S.; Lee, S.G.; Krishnan, H.B.; Jez, J.M. Structure of soybean serine acetyltransferase and formation of the cysteine regulatory complex as a molecular chaperone (2013), J. Biol. Chem., 288, 36463-36472.
[Kumar 2013] Kumar, S.; Mazumder, M.; Dharavath, S.; Gourinath, S. Single residue mutation in active site of serine acetyltransferase isoform 3 from Entamoeba histolytica assists in partial regaining of feedback inhibition by cysteine (2013), PLoS ONE, 8, e55932.
[Fu 2014] Fu, J.; Zhang, X.; Chen, X.; Yin, Y.; Ma, Z. Serine O-acetyltransferase is important, but not essential for cysteine-methionine synthesis in Fusarium graminearum (2014), World J. Microbiol. Biotechnol., 30, 1219-1228.
[Verma 2019a] Verma, D.; Gupta, S.; Saxena, R.; Kaur, P.; R, R.; Srivastava, S.; Gupta, V. Allosteric inhibition and kinetic characterization of Klebsiella pneumoniae CysE an emerging drug target (2019), Int. J. Biol. Macromol., 151, 1240-1249 .
[Chen 2019] Chen, C.; Yan, Q.; Tao, M.; Shi, H.; Han, X.; Jia, L.; Huang, Y.; Zhao, L.; Wang, C.; Ma, X.; Ma, Y. Characterization of serine acetyltransferase (CysE) from methicillin-resistant Staphylococcus aureus and inhibitory effect of two natural products on CysE (2019), Microb. Pathog., 131, 218-226 .
[Qiu 2017] Qiu, J.; Zang, S.; Ma, Y.; Owusu, L.; Zhou, L.; Jiang, T.; Xin, Y. Homology modeling and identification of amino acids involved in the catalytic process of Mycobacterium tuberculosis serine acetyltransferase (2017), Mol. Med. Rep., 15, 1343-1347 .
[Xiang 2018] Xiang, X.; Wu, Y.; Planta, J.; Messing, J.; Leustek, T. Overexpression of serine acetyltransferase in maize leaves increases seed-specific methionine-rich zeins (2018), Plant Biotechnol. J., 16, 1057-1067 .
[Verma 2019b] Verma, D.; Antil, M.; Gupta, V. Recombinant production of active Streptococcus pneumoniae CysE in E. coli facilitated by codon optimized BL21(DE3)-RIL and detergent (2019), Prep. Biochem. Biotechnol., 49, 368-374 .